A lipid-related gene of Macaca mulatta (LIPID MAPS Proteome Database).

KEGG pathways: Glycerophospholipid metabolism; Metabolic pathways
GO process: phosphatidylserine biosynthetic process (IEA)
GO component: endoplasmic reticulum membrane (IEA)
Domains: Phosphatidyl serine synthase

This is PTDSS1, phosphatidylserine synthase 1 (Macaca mulatta).